ykoK regulon
Lactococcus lactis subsp. cremoris SK11, RegPrecise 3

Biological process: Magnesium homeostasis
Effector: Magnesium ion, (Mg2+)
Regulator family: RF00380
Regulog: ykoK - Streptococcaceae
Regulator type: RNA regulatory element
Size: 1 genes in 1 operons
Method: comparative genomics reconstruction; positions are relative to the first gene's start codon

Regulated operons:
- mgtB. Element: GCATAGCCATCGGTA... at -413 (score 93.7). Genes: mgtB (LACR_1370): Mg(2+) transport ATPase, P-type (EC 3.6.3.2).
